Furaldehyde (part 2 of 9)
Homo sapiens, Comparative Toxicogenomics Database, MeSH D005662

- [pyrogallol 1,3-dimethyl ether co-treated with Furaldehyde] results in decreased expression of and affects the localization of CAST protein (PMID 38598786)
- [Sodium Chloride co-treated with Furaldehyde] results in increased expression of and affects the localization of CAST protein (PMID 38598786)
- [Sodium Chloride co-treated with Furaldehyde] results in decreased expression of and affects the localization of CAV1 protein (PMID 38598786)
- [Sodium Chloride co-treated with Furaldehyde] results in decreased expression of and affects the localization of CAV2 protein (PMID 38598786)
- [Sodium Chloride co-treated with Furaldehyde] results in decreased expression of and affects the localization of CAVIN1 protein (PMID 38598786)
- [Sodium Chloride co-treated with Furaldehyde] results in increased expression of CAVIN1 protein (PMID 38598786)
- [pyrogallol 1,3-dimethyl ether co-treated with Furaldehyde] results in decreased expression of and affects the localization of CBR1 protein (PMID 38598786)
- [Furaldehyde co-treated with pyrogallol 1,3-dimethyl ether] results in decreased expression of CCDC124 protein (PMID 38598786)
- [pyrogallol 1,3-dimethyl ether co-treated with Furaldehyde] results in increased expression of and affects the localization of CCDC124 protein (PMID 38598786)
- [Sodium Chloride co-treated with Furaldehyde] results in increased expression of and affects the localization of CCT2 protein (PMID 38598786)
- [Sodium Chloride co-treated with Furaldehyde] results in increased expression of and affects the localization of CCT3 protein (PMID 38598786)
- [Sodium Chloride co-treated with Furaldehyde] results in increased expression of and affects the localization of CCT4 protein (PMID 38598786)
- [Sodium Chloride co-treated with Furaldehyde] results in increased expression of and affects the localization of CCT5 protein (PMID 38598786)
- [Sodium Chloride co-treated with Furaldehyde] results in increased expression of and affects the localization of CCT6A protein (PMID 38598786)
- [Sodium Chloride co-treated with Furaldehyde] results in increased expression of and affects the localization of CCT7 protein (PMID 38598786)
- [Sodium Chloride co-treated with Furaldehyde] results in increased expression of and affects the localization of CCT8 protein (PMID 38598786)
- [Sodium Chloride co-treated with Furaldehyde] results in decreased expression of and affects the localization of CD44 protein (PMID 38598786)
- [Sodium Chloride co-treated with Furaldehyde] results in increased expression of CD44 protein (PMID 38598786)
- [Furaldehyde co-treated with pyrogallol 1,3-dimethyl ether] results in increased expression of CD82 protein (PMID 38598786)
- [Sodium Chloride co-treated with Furaldehyde] results in decreased expression of and affects the localization of CD82 protein (PMID 38598786)
- [Sodium Chloride co-treated with Furaldehyde] results in increased expression of CD82 protein (PMID 38598786)
- [Sodium Chloride co-treated with Furaldehyde] results in increased expression of CDC37 protein (PMID 38598786)
- [Sodium Chloride co-treated with Furaldehyde] results in decreased expression of and affects the localization of CDCP1 protein (PMID 38598786)
- [pyrogallol 1,3-dimethyl ether co-treated with Furaldehyde] results in increased expression of and affects the localization of CDH1 protein (PMID 38598786)
- [Sodium Chloride co-treated with Furaldehyde] results in decreased expression of and affects the localization of CDH1 protein (PMID 38598786)
- [Sodium Chloride co-treated with Furaldehyde] results in increased expression of CDH1 protein (PMID 38598786)
- [pyrogallol 1,3-dimethyl ether co-treated with Furaldehyde] results in increased expression of and affects the localization of CES2 protein (PMID 38598786)
- [Sodium Chloride co-treated with Furaldehyde] results in increased expression of and affects the localization of CES2 protein (PMID 38598786)
- [Sodium Chloride co-treated with Furaldehyde] results in increased expression of CES2 protein (PMID 38598786)
- [Sodium Chloride co-treated with Furaldehyde] results in increased expression of and affects the localization of CFL1 protein (PMID 38598786)
- [Sodium Chloride co-treated with Furaldehyde] results in decreased expression of and affects the localization of CHMP4A protein (PMID 38598786)
- [Sodium Chloride co-treated with Furaldehyde] results in decreased expression of and affects the localization of CHMP4B protein (PMID 38598786)
- [pyrogallol 1,3-dimethyl ether co-treated with Furaldehyde] results in decreased expression of and affects the localization of CHORDC1 protein (PMID 38598786)
- [Sodium Chloride co-treated with Furaldehyde] results in decreased expression of and affects the localization of CHORDC1 protein (PMID 38598786)
- [Sodium Chloride co-treated with Furaldehyde] results in decreased expression of CHORDC1 protein (PMID 38598786)
- [Sodium Chloride co-treated with Furaldehyde] results in decreased expression of and affects the localization of CKAP4 protein (PMID 38598786)
- [Sodium Chloride co-treated with Furaldehyde] results in increased expression of CKAP4 protein (PMID 38598786)
- [Furaldehyde co-treated with pyrogallol 1,3-dimethyl ether] results in decreased expression of CKB protein (PMID 38598786)
- [pyrogallol 1,3-dimethyl ether co-treated with Furaldehyde] results in decreased expression of and affects the localization of CKB protein (PMID 38598786)
- [Sodium Chloride co-treated with Furaldehyde] results in decreased expression of CKB protein (PMID 38598786)
- [pyrogallol 1,3-dimethyl ether co-treated with Furaldehyde] results in decreased expression of and affects the localization of CLIC1 protein (PMID 38598786)
- [Sodium Chloride co-treated with Furaldehyde] results in increased expression of and affects the localization of CLIC1 protein (PMID 38598786)
- [pyrogallol 1,3-dimethyl ether co-treated with Furaldehyde] results in decreased expression of and affects the localization of CLIC3 protein (PMID 38598786)
- [Sodium Chloride co-treated with Furaldehyde] results in increased expression of and affects the localization of CLIC3 protein (PMID 38598786)
- [Sodium Chloride co-treated with Furaldehyde] results in increased expression of and affects the localization of CLIC4 protein (PMID 38598786)
- [pyrogallol 1,3-dimethyl ether co-treated with Furaldehyde] results in increased expression of and affects the localization of CLINT1 protein (PMID 38598786)
- [Furaldehyde co-treated with pyrogallol 1,3-dimethyl ether] results in decreased expression of CLIP1 protein (PMID 38598786)
- [Sodium Chloride co-treated with Furaldehyde] results in increased expression of and affects the localization of CLIP1 protein (PMID 38598786)
- [pyrogallol 1,3-dimethyl ether co-treated with Furaldehyde] results in increased expression of and affects the localization of CLTB protein (PMID 38598786)
- [Sodium Chloride co-treated with Furaldehyde] results in decreased expression of and affects the localization of CLTB protein (PMID 38598786)
- [Sodium Chloride co-treated with Furaldehyde] results in increased expression of CLTB protein (PMID 38598786)
- [Furaldehyde co-treated with pyrogallol 1,3-dimethyl ether] results in decreased expression of CLTC protein (PMID 38598786)
- [Sodium Chloride co-treated with Furaldehyde] results in decreased expression of CLTC protein (PMID 38598786)
- [Sodium Chloride co-treated with Furaldehyde] results in increased expression of and affects the localization of CLTC protein (PMID 38598786)
- [Sodium Chloride co-treated with Furaldehyde] results in increased expression of and affects the localization of CMPK1 protein (PMID 38598786)
- [Sodium Chloride co-treated with Furaldehyde] results in increased expression of CMPK1 protein (PMID 38598786)
- [Sodium Chloride co-treated with Furaldehyde] results in decreased expression of and affects the localization of CNBP protein (PMID 38598786)
- [Sodium Chloride co-treated with Furaldehyde] results in increased expression of CNBP protein (PMID 38598786)
- [Sodium Chloride co-treated with Furaldehyde] results in increased expression of and affects the localization of CNDP2 protein (PMID 38598786)
- [Sodium Chloride co-treated with Furaldehyde] results in increased expression of CNDP2 protein (PMID 38598786)
- [Sodium Chloride co-treated with Furaldehyde] results in decreased expression of and affects the localization of CNN2 protein (PMID 38598786)
- [Sodium Chloride co-treated with Furaldehyde] results in decreased expression of and affects the localization of CNP protein (PMID 38598786)
- [Sodium Chloride co-treated with Furaldehyde] results in decreased expression of CNP protein (PMID 38598786)
- [pyrogallol 1,3-dimethyl ether co-treated with Furaldehyde] results in decreased expression of and affects the localization of COL17A1 protein (PMID 38598786)
- [Sodium Chloride co-treated with Furaldehyde] results in decreased expression of and affects the localization of COL17A1 protein (PMID 38598786)
- [Sodium Chloride co-treated with Furaldehyde] results in increased expression of COL17A1 protein (PMID 38598786)
- [Furaldehyde co-treated with pyrogallol 1,3-dimethyl ether] results in decreased expression of COPA protein (PMID 38598786)
- [Sodium Chloride co-treated with Furaldehyde] results in decreased expression of COPA protein (PMID 38598786)
- [Sodium Chloride co-treated with Furaldehyde] results in increased expression of and affects the localization of COPA protein (PMID 38598786)
- [Furaldehyde co-treated with pyrogallol 1,3-dimethyl ether] results in decreased expression of COPB1 protein (PMID 38598786)
- [Sodium Chloride co-treated with Furaldehyde] results in decreased expression of COPB1 protein (PMID 38598786)
- [Furaldehyde co-treated with pyrogallol 1,3-dimethyl ether] results in decreased expression of COPB2 protein (PMID 38598786)
- [Sodium Chloride co-treated with Furaldehyde] results in decreased expression of COPB2 protein (PMID 38598786)
- [Sodium Chloride co-treated with Furaldehyde] results in increased expression of and affects the localization of COPB2 protein (PMID 38598786)
- [Furaldehyde co-treated with pyrogallol 1,3-dimethyl ether] results in decreased expression of COPG1 protein (PMID 38598786)
- [Sodium Chloride co-treated with Furaldehyde] results in decreased expression of COPG1 protein (PMID 38598786)
- [pyrogallol 1,3-dimethyl ether co-treated with Furaldehyde] results in increased expression of and affects the localization of COPS4 protein (PMID 38598786)
- [Sodium Chloride co-treated with Furaldehyde] results in increased expression of and affects the localization of COPS4 protein (PMID 38598786)
- [Sodium Chloride co-treated with Furaldehyde] results in increased expression of COPS4 protein (PMID 38598786)
- [pyrogallol 1,3-dimethyl ether co-treated with Furaldehyde] results in increased expression of and affects the localization of CORO1C protein (PMID 38598786)
- [Sodium Chloride co-treated with Furaldehyde] results in increased expression of and affects the localization of CORO1C protein (PMID 38598786)
- [Sodium Chloride co-treated with Furaldehyde] results in increased expression of and affects the localization of COTL1 protein (PMID 38598786)
- [Sodium Chloride co-treated with Furaldehyde] results in increased expression of and affects the localization of COX4I1 protein (PMID 38598786)
- [Sodium Chloride co-treated with Furaldehyde] results in increased expression of COX4I1 protein (PMID 38598786)
- [Sodium Chloride co-treated with Furaldehyde] results in increased expression of COX5A protein (PMID 38598786)
- [pyrogallol 1,3-dimethyl ether co-treated with Furaldehyde] results in decreased expression of and affects the localization of CPNE1 protein (PMID 38598786)
- [Sodium Chloride co-treated with Furaldehyde] results in decreased expression of and affects the localization of CPNE1 protein (PMID 38598786)
- [Furaldehyde co-treated with pyrogallol 1,3-dimethyl ether] results in decreased expression of CPNE3 protein (PMID 38598786)
- [Sodium Chloride co-treated with Furaldehyde] results in decreased expression of and affects the localization of CPNE3 protein (PMID 38598786)
- [Sodium Chloride co-treated with Furaldehyde] results in decreased expression of and affects the localization of CPSF6 protein (PMID 38598786)
- [Sodium Chloride co-treated with Furaldehyde] results in increased expression of and affects the localization of CRABP2 protein (PMID 38598786)
- [Sodium Chloride co-treated with Furaldehyde] results in increased expression of CRABP2 protein (PMID 38598786)
- [pyrogallol 1,3-dimethyl ether co-treated with Furaldehyde] results in increased expression of and affects the localization of CRYAB protein (PMID 38598786)
- [pyrogallol 1,3-dimethyl ether co-treated with Furaldehyde] results in decreased expression of and affects the localization of CRYBG1 protein (PMID 38598786)
- [Sodium Chloride co-treated with Furaldehyde] results in decreased expression of CRYBG1 protein (PMID 38598786)
- [Sodium Chloride co-treated with Furaldehyde] results in decreased expression of CRYBG2 protein (PMID 38598786)
- [Sodium Chloride co-treated with Furaldehyde] results in increased expression of and affects the localization of CRYBG2 protein (PMID 38598786)
- [Furaldehyde co-treated with pyrogallol 1,3-dimethyl ether] results in increased expression of CRYZ protein (PMID 38598786)
- [Sodium Chloride co-treated with Furaldehyde] results in increased expression of CRYZ protein (PMID 38598786)
- [pyrogallol 1,3-dimethyl ether co-treated with Furaldehyde] results in increased expression of and affects the localization of CS protein (PMID 38598786)
- [Sodium Chloride co-treated with Furaldehyde] results in increased expression of and affects the localization of CS protein (PMID 38598786)
- [Furaldehyde co-treated with pyrogallol 1,3-dimethyl ether] results in decreased expression of CSE1L protein (PMID 38598786)
- [Sodium Chloride co-treated with Furaldehyde] results in decreased expression of CSE1L protein (PMID 38598786)
- [Sodium Chloride co-treated with Furaldehyde] results in increased expression of and affects the localization of CSE1L protein (PMID 38598786)
- [Sodium Chloride co-treated with Furaldehyde] results in decreased expression of and affects the localization of CSNK1A1L protein (PMID 38598786)
- [Sodium Chloride co-treated with Furaldehyde] results in decreased expression of and affects the localization of CSNK1D protein (PMID 38598786)
- [pyrogallol 1,3-dimethyl ether co-treated with Furaldehyde] results in decreased expression of and affects the localization of CSRP1 protein (PMID 38598786)
- [Sodium Chloride co-treated with Furaldehyde] results in decreased expression of and affects the localization of CSRP1 protein (PMID 38598786)
- [Sodium Chloride co-treated with Furaldehyde] results in increased expression of CSTA protein (PMID 38598786)
- [Sodium Chloride co-treated with Furaldehyde] results in increased expression of and affects the localization of CSTB protein (PMID 38598786)
- [Furaldehyde co-treated with pyrogallol 1,3-dimethyl ether] results in decreased expression of CTNNA2 protein (PMID 38598786)
- [Sodium Chloride co-treated with Furaldehyde] results in decreased expression of and affects the localization of CTNNA2 protein (PMID 38598786)
- [Sodium Chloride co-treated with Furaldehyde] results in increased expression of CTNNA2 protein (PMID 38598786)
- [Furaldehyde co-treated with pyrogallol 1,3-dimethyl ether] results in decreased expression of CTNNB1 protein (PMID 38598786)
- [pyrogallol 1,3-dimethyl ether co-treated with Furaldehyde] results in increased expression of and affects the localization of CTNNB1 protein (PMID 38598786)
- [Sodium Chloride co-treated with Furaldehyde] results in decreased expression of and affects the localization of CTNNB1 protein (PMID 38598786)
- [Furaldehyde co-treated with pyrogallol 1,3-dimethyl ether] results in decreased expression of CTNND1 protein (PMID 38598786)
- [Sodium Chloride co-treated with Furaldehyde] results in decreased expression of and affects the localization of CTNND1 protein (PMID 38598786)
- [Sodium Chloride co-treated with Furaldehyde] results in decreased expression of CTNND1 protein (PMID 38598786)
- [Furaldehyde co-treated with pyrogallol 1,3-dimethyl ether] results in increased expression of CTSB protein (PMID 38598786)
- [pyrogallol 1,3-dimethyl ether co-treated with Furaldehyde] results in increased expression of and affects the localization of CTSB protein (PMID 38598786)
- [Sodium Chloride co-treated with Furaldehyde] results in increased expression of and affects the localization of CTSB protein (PMID 38598786)
- [Sodium Chloride co-treated with Furaldehyde] results in increased expression of CTSB protein (PMID 38598786)
- [Furaldehyde co-treated with pyrogallol 1,3-dimethyl ether] results in decreased expression of CTTN protein (PMID 38598786)
- [Sodium Chloride co-treated with Furaldehyde] results in decreased expression of and affects the localization of CTTN protein (PMID 38598786)
- [Sodium Chloride co-treated with Furaldehyde] results in increased expression of CTTN protein (PMID 38598786)
- [pyrogallol 1,3-dimethyl ether co-treated with Furaldehyde] results in decreased expression of and affects the localization of CYB5R1 protein (PMID 38598786)
- [Sodium Chloride co-treated with Furaldehyde] results in increased expression of and affects the localization of CYB5R3 protein (PMID 38598786)
- [Sodium Chloride co-treated with Furaldehyde] results in increased expression of and affects the localization of CYC1 protein (PMID 38598786)
- [Furaldehyde co-treated with pyrogallol 1,3-dimethyl ether] results in decreased expression of CYFIP1 protein (PMID 38598786)
- [Sodium Chloride co-treated with Furaldehyde] results in decreased expression of CYFIP1 protein (PMID 38598786)
- [Sodium Chloride co-treated with Furaldehyde] results in decreased expression of and affects the localization of DAAM1 protein (PMID 38598786)
- [pyrogallol 1,3-dimethyl ether co-treated with Furaldehyde] results in decreased expression of and affects the localization of DARS1 protein (PMID 38598786)
- [Sodium Chloride co-treated with Furaldehyde] results in increased expression of and affects the localization of DARS1 protein (PMID 38598786)
- [Sodium Chloride co-treated with Furaldehyde] results in decreased expression of and affects the localization of DAZAP1 protein (PMID 38598786)
- [Furaldehyde co-treated with pyrogallol 1,3-dimethyl ether] results in decreased expression of DCTN1 protein (PMID 38598786)
- [pyrogallol 1,3-dimethyl ether co-treated with Furaldehyde] results in increased expression of and affects the localization of DCTN1 protein (PMID 38598786)
- [Sodium Chloride co-treated with Furaldehyde] results in decreased expression of DCTN1 protein (PMID 38598786)
- [Sodium Chloride co-treated with Furaldehyde] results in increased expression of and affects the localization of DCTN1 protein (PMID 38598786)
- [Sodium Chloride co-treated with Furaldehyde] results in decreased expression of and affects the localization of DDI2 protein (PMID 38598786)
- [Sodium Chloride co-treated with Furaldehyde] results in increased expression of and affects the localization of DDX19A protein (PMID 38598786)
- [pyrogallol 1,3-dimethyl ether co-treated with Furaldehyde] results in increased expression of and affects the localization of DDX21 protein (PMID 38598786)
- [Sodium Chloride co-treated with Furaldehyde] results in increased expression of and affects the localization of DDX21 protein (PMID 38598786)
- [pyrogallol 1,3-dimethyl ether co-treated with Furaldehyde] results in decreased expression of and affects the localization of DDX3X protein (PMID 38598786)
- [Sodium Chloride co-treated with Furaldehyde] results in decreased expression of and affects the localization of DDX3X protein (PMID 38598786)
- [Sodium Chloride co-treated with Furaldehyde] results in decreased expression of and affects the localization of DDX6 protein (PMID 38598786)
- [Furaldehyde co-treated with pyrogallol 1,3-dimethyl ether] results in decreased expression of DDX60 protein (PMID 38598786)
- [pyrogallol 1,3-dimethyl ether co-treated with Furaldehyde] results in decreased expression of and affects the localization of DDX60 protein (PMID 38598786)
- [Sodium Chloride co-treated with Furaldehyde] results in increased expression of and affects the localization of DECR1 protein (PMID 38598786)
- [Furaldehyde co-treated with pyrogallol 1,3-dimethyl ether] results in decreased expression of DGKA protein (PMID 38598786)
- [Sodium Chloride co-treated with Furaldehyde] results in decreased expression of and affects the localization of DGKA protein (PMID 38598786)
- [Sodium Chloride co-treated with Furaldehyde] results in decreased expression of DGKA protein (PMID 38598786)
- [Furaldehyde co-treated with pyrogallol 1,3-dimethyl ether] results in decreased expression of DHX9 protein (PMID 38598786)
- [pyrogallol 1,3-dimethyl ether co-treated with Furaldehyde] results in increased expression of and affects the localization of DHX9 protein (PMID 38598786)
- [Sodium Chloride co-treated with Furaldehyde] results in decreased expression of and affects the localization of DIABLO protein (PMID 38598786)
- [Furaldehyde co-treated with pyrogallol 1,3-dimethyl ether] results in increased expression of DLAT protein (PMID 38598786)
- [Sodium Chloride co-treated with Furaldehyde] results in decreased expression of DLD protein (PMID 38598786)
- [Sodium Chloride co-treated with Furaldehyde] results in increased expression of and affects the localization of DLD protein (PMID 38598786)
- [Sodium Chloride co-treated with Furaldehyde] results in decreased expression of and affects the localization of DLG1 protein (PMID 38598786)
- [Sodium Chloride co-treated with Furaldehyde] results in increased expression of and affects the localization of DLST protein (PMID 38598786)
- [Sodium Chloride co-treated with Furaldehyde] results in increased expression of DMKN protein (PMID 38598786)
- [Sodium Chloride co-treated with Furaldehyde] results in increased expression of and affects the localization of DNAJA1 protein (PMID 38598786)
- [Sodium Chloride co-treated with Furaldehyde] results in increased expression of and affects the localization of DNAJB1 protein (PMID 38598786)
- [Sodium Chloride co-treated with Furaldehyde] results in decreased expression of and affects the localization of DNAJC5 protein (PMID 38598786)
- [Sodium Chloride co-treated with Furaldehyde] results in increased expression of DNAJC5 protein (PMID 38598786)
- [Furaldehyde co-treated with pyrogallol 1,3-dimethyl ether] results in decreased expression of DNAJC7 protein (PMID 38598786)
- [Sodium Chloride co-treated with Furaldehyde] results in decreased expression of DNAJC7 protein (PMID 38598786)
- [Sodium Chloride co-treated with Furaldehyde] results in increased expression of and affects the localization of DNAJC7 protein (PMID 38598786)
- [Furaldehyde co-treated with pyrogallol 1,3-dimethyl ether] results in decreased expression of DNM2 protein (PMID 38598786)
- [Sodium Chloride co-treated with Furaldehyde] results in decreased expression of DNM2 protein (PMID 38598786)
- [pyrogallol 1,3-dimethyl ether co-treated with Furaldehyde] results in increased expression of and affects the localization of DPP3 protein (PMID 38598786)
- [Sodium Chloride co-treated with Furaldehyde] results in increased expression of and affects the localization of DPP3 protein (PMID 38598786)
- [Sodium Chloride co-treated with Furaldehyde] results in increased expression of DPP3 protein (PMID 38598786)
- [pyrogallol 1,3-dimethyl ether co-treated with Furaldehyde] results in decreased expression of and affects the localization of DPYSL2 protein (PMID 38598786)
- [Sodium Chloride co-treated with Furaldehyde] results in decreased expression of and affects the localization of DPYSL2 protein (PMID 38598786)
- [Furaldehyde co-treated with pyrogallol 1,3-dimethyl ether] results in increased expression of DSC2 protein (PMID 38598786)
- [pyrogallol 1,3-dimethyl ether co-treated with Furaldehyde] results in decreased expression of and affects the localization of DSC2 protein (PMID 38598786)
- [Sodium Chloride co-treated with Furaldehyde] results in decreased expression of and affects the localization of DSC2 protein (PMID 38598786)
- [Sodium Chloride co-treated with Furaldehyde] results in increased expression of DSC2 protein (PMID 38598786)
- [pyrogallol 1,3-dimethyl ether co-treated with Furaldehyde] results in decreased expression of and affects the localization of DSC3 protein (PMID 38598786)
- [Sodium Chloride co-treated with Furaldehyde] results in increased expression of DSC3 protein (PMID 38598786)
- [pyrogallol 1,3-dimethyl ether co-treated with Furaldehyde] results in decreased expression of and affects the localization of DSG1 protein (PMID 38598786)
- [Sodium Chloride co-treated with Furaldehyde] results in increased expression of DSG1 protein (PMID 38598786)
- [pyrogallol 1,3-dimethyl ether co-treated with Furaldehyde] results in decreased expression of and affects the localization of DSG2 protein (PMID 38598786)
- [Sodium Chloride co-treated with Furaldehyde] results in decreased expression of and affects the localization of DSG2 protein (PMID 38598786)
- [Sodium Chloride co-treated with Furaldehyde] results in increased expression of DSG2 protein (PMID 38598786)
- [Furaldehyde co-treated with pyrogallol 1,3-dimethyl ether] results in increased expression of DSG3 protein (PMID 38598786)
- [pyrogallol 1,3-dimethyl ether co-treated with Furaldehyde] results in decreased expression of and affects the localization of DSG3 protein (PMID 38598786)
- [Sodium Chloride co-treated with Furaldehyde] results in decreased expression of and affects the localization of DSG3 protein (PMID 38598786)
- [Sodium Chloride co-treated with Furaldehyde] results in increased expression of DSG3 protein (PMID 38598786)
- [pyrogallol 1,3-dimethyl ether co-treated with Furaldehyde] results in decreased expression of and affects the localization of DSP protein (PMID 38598786)
- [Sodium Chloride co-treated with Furaldehyde] results in decreased expression of DSP protein (PMID 38598786)
- [Sodium Chloride co-treated with Furaldehyde] results in increased expression of and affects the localization of DSP protein (PMID 38598786)
- [pyrogallol 1,3-dimethyl ether co-treated with Furaldehyde] results in decreased expression of and affects the localization of DST protein (PMID 38598786)
- [Sodium Chloride co-treated with Furaldehyde] results in decreased expression of and affects the localization of DST protein (PMID 38598786)
- [pyrogallol 1,3-dimethyl ether co-treated with Furaldehyde] results in decreased expression of and affects the localization of DSTN protein (PMID 38598786)
- [Sodium Chloride co-treated with Furaldehyde] results in decreased expression of DSTN protein (PMID 38598786)
- [Sodium Chloride co-treated with Furaldehyde] results in increased expression of and affects the localization of DSTN protein (PMID 38598786)
- [Sodium Chloride co-treated with Furaldehyde] results in decreased expression of and affects the localization of DUOX1 protein (PMID 38598786)
- [Furaldehyde co-treated with pyrogallol 1,3-dimethyl ether] results in decreased expression of DYNC1H1 protein (PMID 38598786)
- [Sodium Chloride co-treated with Furaldehyde] results in decreased expression of DYNC1H1 protein (PMID 38598786)
